Candidate Homo sapiens genes, from OCR of the figure and alias matching: ACE, DDX60, DDX41, MRE11, CGAS, IRF3, IFI16, AIM2, DHX9, TBK1
Candidate Mus musculus genes, from OCR of the figure and alias matching: Ace, Ddx60, Ddx41, Cgas, Irf3, Aim2, Dhx9, Tbk1

Caption: Post-translational modifications of proteins in cytosolic DNA sensing signaling. An overview of cytosolic DNA sensing signaling. Reported post-translational modifications on each DNA sensing signaling pathway member are earmarked by indicated icons. The cartoon illustration is generated by BioRender.
Paper: Post-Translational Modifications of Proteins in Cytosolic Nucleic Acid Sensing Signaling Pathways. Yu Deng, et al. Front Immunol. 2022;13:898724. PMC9250978, F1
Pathway figure: Post-Translational Modifications of Proteins in Cytosolic Nucleic Acid Sensing Signaling Pathways
